A glycan

[Properties]
- Mass: 568.5 (Asn)
- Composition: (GlcNAc)2 (Man)1 (Asn)1

Name of this glycan: (GlcNAc)2 (Man)1 (Asn)1
KEGG glycan G11053

[Cross-references]
- CCSD
- GlyTouCan: G04779EY
- JCGGDB: JCGG-STR009455
